Tlr6
Organism: Mus musculus
Protein name: Toll-like receptor 6

Ligands in cell-cell communication lists:
1. Apob (Apolipoprotein B-100): listed by LIANA mouse consensus
2. Cd14 (Monocyte differentiation antigen CD14): listed by LIANA mouse consensus
3. Dcpp3: listed by Baccin 2020; other ligand; curators' verdict: not expressed
4. Irak4 (Interleukin-1 receptor-associated kinase 4): listed by LIANA mouse consensus
5. Sbpl: listed by ConnectomeDB2025; inferred from the human pair; PMID 20802527
6. Zg16 (Zymogen granule membrane protein 16): listed by Cain 2020